Relations of Homo sapiens ERO1B in Comparative Toxicogenomics Database, through Pathway Commons
This database curates links between chemicals and genes. Its gene-to-gene pairs are inferred by rule, often only because both genes are linked to the same chemical, so the cited papers may not show a direct effect.

ERO1B has its expression controlled by NOG [PMID 27188386]; PPARA [PMID 19710929].
ERO1B is affected by 17beta-hydroxy-5alpha-androstan-3-one [PMID 29581250]; 2-palmitoylglycerol [PMID 37199045]; Resveratrol [PMID 23557933]; acrylamide [PMID 32763439]; all-trans-retinoic acid [PMID 23724009, 33167477]; atrazine [PMID 22378314]; benzo[a]pyrene [PMID 19770486, 22316170, 27901495, 32234424]; bisphenol A [PMID 29275510, 30951980, 32622090]; cadmium atom [PMID 35301059]; cisplatin [PMID 27392435]; copper(II) sulfate [PMID 19549813]; cyclosporin A [PMID 19159671, 20106945, 25562108, 27989131]; dimethylarsinous acid [PMID 23487506]; dinophysistoxin 1 [PMID 28939011]; dorsomorphin [PMID 27188386]; doxorubicin [PMID 29803840]; fenpyroximate [PMID 33512557]; genistein [PMID 26865667]; hydralazine [PMID 17183730]; mercury dibromide [PMID 27188386]; methylisothiazolinone [PMID 31629900]; naphthoquinone [PMID 23811387]; phenylmercury acetate [PMID 27188386]; pirinixic acid [PMID 19710929]; resorcinol [PMID 22623647].
ERO1B is affected by sodium arsenite [PMID 28595984, 34032870]; sunitinib [PMID 31533062]; thapsigargin [PMID 22378314]; trichostatin A [PMID 26272509, 27188386]; tunicamycin [PMID 12752442, 22378314, 29453283]; urethane [PMID 28818685]; valproic acid [PMID 17183730, 23179753, 25979313, 27188386, 29154799].